2-(4-morpholinyl)-8-phenyl-4H-1-benzopyran-4-one (part 1 of 4)
Mus musculus, Comparative Toxicogenomics Database, MeSH C085911

2-(4-morpholinyl)-8-phenyl-4H-1-benzopyran-4-one results in decreased expression of protein:
- Dcx, Fgf2, Foxg1, Map2, Nes (PMID 29129800)
- Ccnd2, Ccnd3, Ccne1, Rbl1 (PMID 15601625)
- Ctnnb1, Nanog, Pou5f1, Sox2 (PMID 23143138)
- Akt1, Ccnd1, Sftpc (PMID 15695173)
- Nfe2l2, Nqo1 (PMID 29353218)
- Abcb1b (PMID 18006147)
- Mmp14 (PMID 19393235)
- Vegfa (PMID 21647420)

2-(4-morpholinyl)-8-phenyl-4H-1-benzopyran-4-one results in decreased expression of mRNA:
- Mmp13, Mmp14, Mmp2, Mmp9 (PMID 19393235)
- Fbxo32, Trim63 (PMID 21832246)
- Pik3cd, Pik3cg (PMID 31522336)
- Hnf1b (PMID 16288212)
- Lep (PMID 19254925)
- Nos2 (PMID 10527657)

2-(4-morpholinyl)-8-phenyl-4H-1-benzopyran-4-one results in decreased activity of protein:
- Pik3ca, Pik3cb, Pik3cd, Pik3cg (PMID 16179367)
- Mmp13, Mmp2, Mmp9 (PMID 19393235)
- Fgf1 (PMID 15695173)
- Mmp14 (PMID 22326785)
- Nos2 (PMID 10527657)

2-(4-morpholinyl)-8-phenyl-4H-1-benzopyran-4-one results in decreased phosphorylation of protein:
- Akt1, Foxo3, Gsk3a, Gsk3b, Mapk1, Mapk3, Rps6kb1 (PMID 16179367)
- Mtor (PMID 33462182)
- Rb1 (PMID 15601625)

2-(4-morpholinyl)-8-phenyl-4H-1-benzopyran-4-one results in increased expression of protein:
- Cdkn1a (PMID 15695173)
- Cdkn1b (PMID 15601625)
- Mitf (PMID 26051519)
- Syp (PMID 28011163)

2-(4-morpholinyl)-8-phenyl-4H-1-benzopyran-4-one results in increased expression of mRNA:
- Pik3ca, Pik3cb (PMID 31522336)
- Apln (PMID 21461750)

2-(4-morpholinyl)-8-phenyl-4H-1-benzopyran-4-one results in decreased transport of protein:
- Ntf3, Ntf5 (PMID 11948662)

2-(4-morpholinyl)-8-phenyl-4H-1-benzopyran-4-one results in increased phosphorylation of protein:
- Ntrk1 (PMID 28011163)
- Sp1 (PMID 21351249)

2-(4-morpholinyl)-8-phenyl-4H-1-benzopyran-4-one results in increased secretion of protein:
- Apln (PMID 21461750)

2-(4-morpholinyl)-8-phenyl-4H-1-benzopyran-4-one results in increased cleavage of protein:
- Casp3 (PMID 15695173)

2-(4-morpholinyl)-8-phenyl-4H-1-benzopyran-4-one results in decreased secretion of protein:
- Lep (PMID 19254925)

Interactions in context:
- 2-(4-morpholinyl)-8-phenyl-4H-1-benzopyran-4-one inhibits the reaction [[NFKB1 protein binds to RELA protein] which results in increased expression of ABCB1B mRNA] (PMID 18006147)
- 2-(4-morpholinyl)-8-phenyl-4H-1-benzopyran-4-one promotes the reaction [Curcumin results in decreased expression of ABCB1B protein] (PMID 18006147)
- 2-(4-morpholinyl)-8-phenyl-4H-1-benzopyran-4-one inhibits the reaction [[Silicon Dioxide results in increased abundance of Silicon] which results in increased expression of ACTA2 mRNA] (PMID 39353502)
- 2-(4-morpholinyl)-8-phenyl-4H-1-benzopyran-4-one inhibits the reaction [[Silicon Dioxide results in increased abundance of Silicon] which results in increased expression of ACTA2 protein] (PMID 39353502)
- 2-(4-morpholinyl)-8-phenyl-4H-1-benzopyran-4-one affects the reaction [ADORA2B protein affects the reaction [Palmitic Acid results in decreased expression of and results in decreased activity of GPX4 protein]] (PMID 38174997)
- 2-(4-morpholinyl)-8-phenyl-4H-1-benzopyran-4-one affects the reaction [ADORA2B protein affects the reaction [Palmitic Acid results in decreased expression of NFE2L2 protein]] (PMID 38174997)
- 2-(4-morpholinyl)-8-phenyl-4H-1-benzopyran-4-one affects the reaction [ADORA2B protein affects the reaction [Palmitic Acid results in decreased expression of SLC7A11 protein]] (PMID 38174997)
- 2-(4-morpholinyl)-8-phenyl-4H-1-benzopyran-4-one inhibits the reaction [TGFB1 protein results in increased activity of AHR protein] (PMID 27020609)
- 2-(4-morpholinyl)-8-phenyl-4H-1-benzopyran-4-one affects the reaction [GDF11 protein affects the reaction [[lipopolysaccharide, E coli O55-B5 co-treated with Galactosamine] results in increased phosphorylation of AKT1 protein]] (PMID 37934488)
- [2-(4-morpholinyl)-8-phenyl-4H-1-benzopyran-4-one co-treated with forsythiaside] inhibits the reaction [lipopolysaccharide, Escherichia coli O111 B4 results in increased phosphorylation of AKT1 protein] (PMID 38729284)
- [2-(4-morpholinyl)-8-phenyl-4H-1-benzopyran-4-one co-treated with HRAS protein] results in decreased phosphorylation of AKT1 protein (PMID 24898257)
- [2-(4-morpholinyl)-8-phenyl-4H-1-benzopyran-4-one co-treated with intybin] results in increased phosphorylation of AKT1 protein (PMID 28011163)
- 2-(4-morpholinyl)-8-phenyl-4H-1-benzopyran-4-one inhibits the reaction [bisphenol F results in increased phosphorylation of AKT1 protein] (PMID 34147605)
- 2-(4-morpholinyl)-8-phenyl-4H-1-benzopyran-4-one inhibits the reaction [Cadmium Chloride results in increased phosphorylation of AKT1 protein] (PMID 24449419)
- 2-(4-morpholinyl)-8-phenyl-4H-1-benzopyran-4-one inhibits the reaction [Cadmium results in increased phosphorylation of AKT1 protein] (PMID 24449419)
- 2-(4-morpholinyl)-8-phenyl-4H-1-benzopyran-4-one inhibits the reaction [Chlorpyrifos results in increased phosphorylation of AKT1 protein] (PMID 36252918)
- 2-(4-morpholinyl)-8-phenyl-4H-1-benzopyran-4-one inhibits the reaction [cobaltiprotoporphyrin promotes the reaction [Lipopolysaccharides results in increased phosphorylation of AKT1 protein]] (PMID 25171655)
- 2-(4-morpholinyl)-8-phenyl-4H-1-benzopyran-4-one inhibits the reaction [echinacoside inhibits the reaction [Dexamethasone results in decreased phosphorylation of AKT1 protein]] (PMID 38336255)
- 2-(4-morpholinyl)-8-phenyl-4H-1-benzopyran-4-one inhibits the reaction [Estradiol results in increased phosphorylation of AKT1 protein] (PMID 15845746)
- 2-(4-morpholinyl)-8-phenyl-4H-1-benzopyran-4-one inhibits the reaction [etoxazole results in increased phosphorylation of AKT1 protein] (PMID 33618463)
- 2-(4-morpholinyl)-8-phenyl-4H-1-benzopyran-4-one inhibits the reaction [flufenoxuron results in increased phosphorylation of AKT1 protein] (PMID 33771252)
- 2-(4-morpholinyl)-8-phenyl-4H-1-benzopyran-4-one inhibits the reaction [[Glucose co-treated with Calcitriol] results in increased phosphorylation of AKT1 protein] (PMID 33450223)
- 2-(4-morpholinyl)-8-phenyl-4H-1-benzopyran-4-one inhibits the reaction [IL4 protein results in increased phosphorylation of AKT1 protein] (PMID 16179367)
- 2-(4-morpholinyl)-8-phenyl-4H-1-benzopyran-4-one inhibits the reaction [Isoproterenol results in increased phosphorylation of and results in increased activity of AKT1 protein] (PMID 15178407)
- 2-(4-morpholinyl)-8-phenyl-4H-1-benzopyran-4-one inhibits the reaction [LEPR gene mutant form results in increased phosphorylation of AKT1 protein] (PMID 23159718)
- 2-(4-morpholinyl)-8-phenyl-4H-1-benzopyran-4-one inhibits the reaction [lipopolysaccharide, Escherichia coli O111 B4 results in increased phosphorylation of AKT1 protein] (PMID 38729284)
- 2-(4-morpholinyl)-8-phenyl-4H-1-benzopyran-4-one inhibits the reaction [Lipopolysaccharides results in increased phosphorylation of AKT1 protein] (PMID 23735482)
- 2-(4-morpholinyl)-8-phenyl-4H-1-benzopyran-4-one inhibits the reaction [Lipopolysaccharides results in increased phosphorylation of and results in increased activity of AKT1 protein] (PMID 17464197)
- 2-(4-morpholinyl)-8-phenyl-4H-1-benzopyran-4-one inhibits the reaction [lupeol inhibits the reaction [[Vehicle Emissions results in increased abundance of Particulate Matter] which results in decreased phosphorylation of AKT1 protein]] (PMID 39067743)
- 2-(4-morpholinyl)-8-phenyl-4H-1-benzopyran-4-one inhibits the reaction [Melatonin inhibits the reaction [[nickel chloride results in increased abundance of Nickel] which results in decreased expression of AKT1 mRNA]] (PMID 35568058)
- 2-(4-morpholinyl)-8-phenyl-4H-1-benzopyran-4-one inhibits the reaction [Melatonin inhibits the reaction [[nickel chloride results in increased abundance of Nickel] which results in decreased phosphorylation of AKT1 protein]] (PMID 35568058)
- 2-(4-morpholinyl)-8-phenyl-4H-1-benzopyran-4-one inhibits the reaction [Mercuric Chloride results in increased phosphorylation of AKT1 protein] (PMID 16731823)
- 2-(4-morpholinyl)-8-phenyl-4H-1-benzopyran-4-one inhibits the reaction [Methylmercury Compounds results in increased phosphorylation of AKT1 protein] (PMID 16731823)
- 2-(4-morpholinyl)-8-phenyl-4H-1-benzopyran-4-one inhibits the reaction [notoginsenoside R1 inhibits the reaction [triethylene glycol dimethacrylate results in decreased phosphorylation of AKT1 protein]] (PMID 33689844)
- 2-(4-morpholinyl)-8-phenyl-4H-1-benzopyran-4-one inhibits the reaction [notoginsenoside R1 results in increased phosphorylation of AKT1 protein] (PMID 33689844)
- 2-(4-morpholinyl)-8-phenyl-4H-1-benzopyran-4-one inhibits the reaction [Phentermine results in increased phosphorylation of AKT1 protein] (PMID 26887589)
- 2-(4-morpholinyl)-8-phenyl-4H-1-benzopyran-4-one inhibits the reaction [Phospholipids results in increased phosphorylation of AKT1 protein] (PMID 15956784)
- 2-(4-morpholinyl)-8-phenyl-4H-1-benzopyran-4-one inhibits the reaction [Quercetin inhibits the reaction [Okadaic Acid results in decreased phosphorylation of AKT1 protein]] (PMID 27050422)
- 2-(4-morpholinyl)-8-phenyl-4H-1-benzopyran-4-one inhibits the reaction [RELN protein results in increased phosphorylation of AKT1 protein] (PMID 24876378)
- 2-(4-morpholinyl)-8-phenyl-4H-1-benzopyran-4-one inhibits the reaction [[Silicon Dioxide results in increased abundance of Silicon] which results in increased phosphorylation of AKT1 protein] (PMID 39353502)
- 2-(4-morpholinyl)-8-phenyl-4H-1-benzopyran-4-one inhibits the reaction [SMARCA4A protein inhibits the reaction [Glucose results in decreased phosphorylation of AKT1 protein]] (PMID 33270355)
- 2-(4-morpholinyl)-8-phenyl-4H-1-benzopyran-4-one inhibits the reaction [Temozolomide results in increased phosphorylation of AKT1 protein] (PMID 31758290)
- 2-(4-morpholinyl)-8-phenyl-4H-1-benzopyran-4-one inhibits the reaction [Tetrachlorodibenzodioxin results in increased phosphorylation of AKT1 protein] (PMID 28302560)
- 2-(4-morpholinyl)-8-phenyl-4H-1-benzopyran-4-one inhibits the reaction [Toluene 2,4-Diisocyanate results in increased phosphorylation of AKT1 protein] (PMID 26089345)
- 2-(4-morpholinyl)-8-phenyl-4H-1-benzopyran-4-one inhibits the reaction [Tretinoin results in increased activity of AKT1 protein] (PMID 16288212)
- 2-(4-morpholinyl)-8-phenyl-4H-1-benzopyran-4-one inhibits the reaction [VEGFC protein results in increased phosphorylation of AKT1 protein] (PMID 29169284)
- 2-(4-morpholinyl)-8-phenyl-4H-1-benzopyran-4-one promotes the reaction [Arsenic Trioxide results in decreased phosphorylation of AKT1 protein] (PMID 33462182)
- 2-(4-morpholinyl)-8-phenyl-4H-1-benzopyran-4-one promotes the reaction [Dexamethasone results in decreased phosphorylation of AKT1 protein] (PMID 28940008)
- 2-(4-morpholinyl)-8-phenyl-4H-1-benzopyran-4-one promotes the reaction [Melatonin inhibits the reaction [S-Nitroso-N-Acetylpenicillamine results in decreased phosphorylation of AKT1 protein]] (PMID 21138475)
- 2-(4-morpholinyl)-8-phenyl-4H-1-benzopyran-4-one promotes the reaction [[nickel chloride results in increased abundance of Nickel] which results in decreased expression of AKT1 mRNA] (PMID 35568058)
- 2-(4-morpholinyl)-8-phenyl-4H-1-benzopyran-4-one promotes the reaction [[nickel chloride results in increased abundance of Nickel] which results in decreased phosphorylation of AKT1 protein] (PMID 35568058)
- 2-(4-morpholinyl)-8-phenyl-4H-1-benzopyran-4-one results in decreased activity of and results in decreased phosphorylation of AKT1 protein (PMID 18948619)
- [Butyrates co-treated with 2-(4-morpholinyl)-8-phenyl-4H-1-benzopyran-4-one] results in decreased phosphorylation of AKT1 protein (PMID 16256798)
- 2-(4-morpholinyl)-8-phenyl-4H-1-benzopyran-4-one inhibits the reaction [Calcitriol inhibits the reaction [Glucose results in decreased expression of ALPL protein]] (PMID 33450223)
- 2-(4-morpholinyl)-8-phenyl-4H-1-benzopyran-4-one inhibits the reaction [Eicosapentaenoic Acid results in increased expression of APLN mRNA] (PMID 20352620)
- [2-(4-morpholinyl)-8-phenyl-4H-1-benzopyran-4-one co-treated with HRAS protein] results in decreased expression of ATF6 protein (PMID 24898257)
- 2-(4-morpholinyl)-8-phenyl-4H-1-benzopyran-4-one inhibits the reaction [Melatonin inhibits the reaction [[nickel chloride results in increased abundance of Nickel] which results in increased expression of ATG5 mRNA]] (PMID 35568058)
- 2-(4-morpholinyl)-8-phenyl-4H-1-benzopyran-4-one promotes the reaction [[nickel chloride results in increased abundance of Nickel] which results in increased expression of ATG5 mRNA] (PMID 35568058)
- 2-(4-morpholinyl)-8-phenyl-4H-1-benzopyran-4-one inhibits the reaction [Melatonin inhibits the reaction [[nickel chloride results in increased abundance of Nickel] which results in increased expression of ATG7 mRNA]] (PMID 35568058)
- 2-(4-morpholinyl)-8-phenyl-4H-1-benzopyran-4-one inhibits the reaction [Melatonin inhibits the reaction [[nickel chloride results in increased abundance of Nickel] which results in increased expression of ATG7 protein]] (PMID 35568058)
- 2-(4-morpholinyl)-8-phenyl-4H-1-benzopyran-4-one promotes the reaction [[nickel chloride results in increased abundance of Nickel] which results in increased expression of ATG7 mRNA] (PMID 35568058)
- 2-(4-morpholinyl)-8-phenyl-4H-1-benzopyran-4-one promotes the reaction [[nickel chloride results in increased abundance of Nickel] which results in increased expression of ATG7 protein] (PMID 35568058)
- 2-(4-morpholinyl)-8-phenyl-4H-1-benzopyran-4-one inhibits the reaction [rottlerin inhibits the reaction [trimethyltin results in decreased expression of BAD protein modified form]] (PMID 25895139)
- 2-(4-morpholinyl)-8-phenyl-4H-1-benzopyran-4-one affects the reaction [GDF11 protein affects the reaction [[Galactosamine co-treated with lipopolysaccharide, E coli O55-B5] affects the cleavage of BAX protein]] (PMID 37934488)
- 2-(4-morpholinyl)-8-phenyl-4H-1-benzopyran-4-one inhibits the reaction [echinacoside inhibits the reaction [Dexamethasone results in increased expression of BAX protein]] (PMID 38336255)
- 2-(4-morpholinyl)-8-phenyl-4H-1-benzopyran-4-one inhibits the reaction [notoginsenoside R1 inhibits the reaction [triethylene glycol dimethacrylate results in increased expression of BAX protein]] (PMID 33689844)
- 2-(4-morpholinyl)-8-phenyl-4H-1-benzopyran-4-one inhibits the reaction [rottlerin inhibits the reaction [trimethyltin results in increased expression of BAX protein]] (PMID 25895139)
- 2-(4-morpholinyl)-8-phenyl-4H-1-benzopyran-4-one affects the reaction [GDF11 protein affects the reaction [[Galactosamine co-treated with lipopolysaccharide, E coli O55-B5] affects the cleavage of BCL2 protein]] (PMID 37934488)
- 2-(4-morpholinyl)-8-phenyl-4H-1-benzopyran-4-one inhibits the reaction [echinacoside inhibits the reaction [Dexamethasone results in decreased expression of BCL2 protein]] (PMID 38336255)
- 2-(4-morpholinyl)-8-phenyl-4H-1-benzopyran-4-one inhibits the reaction [rottlerin inhibits the reaction [trimethyltin results in decreased expression of BCL2 protein]] (PMID 25895139)
- 2-(4-morpholinyl)-8-phenyl-4H-1-benzopyran-4-one inhibits the reaction [Butyrates results in increased expression of BCL2A1 mRNA] (PMID 16256798)
- 2-(4-morpholinyl)-8-phenyl-4H-1-benzopyran-4-one inhibits the reaction [Lipopolysaccharides results in increased expression of BCL2L1 protein] (PMID 18789402)
- 2-(4-morpholinyl)-8-phenyl-4H-1-benzopyran-4-one inhibits the reaction [rottlerin inhibits the reaction [trimethyltin results in decreased expression of BCL2L1 protein]] (PMID 25895139)
- 2-(4-morpholinyl)-8-phenyl-4H-1-benzopyran-4-one inhibits the reaction [BDNF protein results in increased expression of PPP1R1B mRNA] (PMID 17209049)
- 2-(4-morpholinyl)-8-phenyl-4H-1-benzopyran-4-one inhibits the reaction [BDNF protein results in increased expression of PPP1R1B protein] (PMID 17209049)
- 2-(4-morpholinyl)-8-phenyl-4H-1-benzopyran-4-one inhibits the reaction [Calcitriol inhibits the reaction [Glucose results in increased expression of BECN1 protein]] (PMID 33450223)
- 2-(4-morpholinyl)-8-phenyl-4H-1-benzopyran-4-one inhibits the reaction [lipopolysaccharide, Escherichia coli O111 B4 results in decreased expression of BECN1 protein] (PMID 38729284)
- 2-(4-morpholinyl)-8-phenyl-4H-1-benzopyran-4-one inhibits the reaction [lupeol inhibits the reaction [[Vehicle Emissions results in increased abundance of Particulate Matter] which results in increased expression of BECN1 protein]] (PMID 39067743)
- 2-(4-morpholinyl)-8-phenyl-4H-1-benzopyran-4-one inhibits the reaction [Melatonin inhibits the reaction [[nickel chloride results in increased abundance of Nickel] which results in increased expression of BECN1 mRNA]] (PMID 35568058)
- 2-(4-morpholinyl)-8-phenyl-4H-1-benzopyran-4-one inhibits the reaction [Melatonin inhibits the reaction [[nickel chloride results in increased abundance of Nickel] which results in increased expression of BECN1 protein]] (PMID 35568058)
- 2-(4-morpholinyl)-8-phenyl-4H-1-benzopyran-4-one promotes the reaction [[nickel chloride results in increased abundance of Nickel] which results in increased expression of BECN1 mRNA] (PMID 35568058)
- 2-(4-morpholinyl)-8-phenyl-4H-1-benzopyran-4-one promotes the reaction [[nickel chloride results in increased abundance of Nickel] which results in increased expression of BECN1 protein] (PMID 35568058)
- [forsythiaside co-treated with 2-(4-morpholinyl)-8-phenyl-4H-1-benzopyran-4-one] inhibits the reaction [lipopolysaccharide, Escherichia coli O111 B4 results in decreased expression of BECN1 protein] (PMID 38729284)
- 2-(4-morpholinyl)-8-phenyl-4H-1-benzopyran-4-one inhibits the reaction [Calcitriol inhibits the reaction [Glucose results in decreased expression of BGLAP protein]] (PMID 33450223)
- 2-(4-morpholinyl)-8-phenyl-4H-1-benzopyran-4-one inhibits the reaction [Butyrates results in increased expression of BIRC2 mRNA] (PMID 16256798)
- 2-(4-morpholinyl)-8-phenyl-4H-1-benzopyran-4-one inhibits the reaction [naringin promotes the reaction [FOS protein binds to BMP2 promoter]] (PMID 18495116)
- 2-(4-morpholinyl)-8-phenyl-4H-1-benzopyran-4-one inhibits the reaction [naringin promotes the reaction [JUN protein binds to BMP2 promoter]] (PMID 18495116)
- 2-(4-morpholinyl)-8-phenyl-4H-1-benzopyran-4-one inhibits the reaction [Toluene 2,4-Diisocyanate results in increased cleavage of CASP1 protein] (PMID 25929181)
- 2-(4-morpholinyl)-8-phenyl-4H-1-benzopyran-4-one affects the reaction [GDF11 protein affects the reaction [[Galactosamine co-treated with lipopolysaccharide, E coli O55-B5] affects the cleavage of CASP3 protein]] (PMID 37934488)
- 2-(4-morpholinyl)-8-phenyl-4H-1-benzopyran-4-one inhibits the reaction [cadmium sulfate results in increased activity of CASP3 protein] (PMID 14687664)
- 2-(4-morpholinyl)-8-phenyl-4H-1-benzopyran-4-one inhibits the reaction [Chlorpyrifos results in increased activity of and results in increased cleavage of CASP3 protein] (PMID 36252918)
- 2-(4-morpholinyl)-8-phenyl-4H-1-benzopyran-4-one inhibits the reaction [echinacoside inhibits the reaction [Dexamethasone results in increased cleavage of CASP3 protein]] (PMID 38336255)
- 2-(4-morpholinyl)-8-phenyl-4H-1-benzopyran-4-one inhibits the reaction [EPO protein inhibits the reaction [Doxorubicin results in increased activity of CASP3 protein]] (PMID 17928571)
- 2-(4-morpholinyl)-8-phenyl-4H-1-benzopyran-4-one inhibits the reaction [notoginsenoside R1 inhibits the reaction [triethylene glycol dimethacrylate results in increased cleavage of CASP3 protein]] (PMID 33689844)
- 2-(4-morpholinyl)-8-phenyl-4H-1-benzopyran-4-one inhibits the reaction [rottlerin inhibits the reaction [trimethyltin results in increased expression of CASP3 protein modified form]] (PMID 25895139)
- 2-(4-morpholinyl)-8-phenyl-4H-1-benzopyran-4-one promotes the reaction [CASP3 protein results in increased cleavage of PARP1 protein] (PMID 23143138)
- [Butyrates co-treated with 2-(4-morpholinyl)-8-phenyl-4H-1-benzopyran-4-one] results in increased activity of CASP3 protein (PMID 16256798)
- 2-(4-morpholinyl)-8-phenyl-4H-1-benzopyran-4-one inhibits the reaction [cadmium sulfate results in increased activity of CASP7 protein] (PMID 14687664)
- 2-(4-morpholinyl)-8-phenyl-4H-1-benzopyran-4-one inhibits the reaction [Chlorpyrifos results in increased cleavage of CASP7 protein] (PMID 36252918)
- 2-(4-morpholinyl)-8-phenyl-4H-1-benzopyran-4-one inhibits the reaction [echinacoside inhibits the reaction [Dexamethasone results in increased cleavage of CASP9 protein]] (PMID 38336255)
- [2-(4-morpholinyl)-8-phenyl-4H-1-benzopyran-4-one co-treated with U 0126] inhibits the reaction [lead acetate results in increased secretion of CCL2 protein] (PMID 24530660)
- 2-(4-morpholinyl)-8-phenyl-4H-1-benzopyran-4-one inhibits the reaction [cobaltiprotoporphyrin inhibits the reaction [Lipopolysaccharides results in increased expression of CCL2 mRNA]] (PMID 25171655)
- 2-(4-morpholinyl)-8-phenyl-4H-1-benzopyran-4-one inhibits the reaction [Cocaine results in increased expression of CCL2 protein] (PMID 20354174)
- 2-(4-morpholinyl)-8-phenyl-4H-1-benzopyran-4-one inhibits the reaction [lead acetate results in increased secretion of CCL2 protein] (PMID 24530660)
- 2-(4-morpholinyl)-8-phenyl-4H-1-benzopyran-4-one inhibits the reaction [Lipopolysaccharides results in increased expression of CCL2 mRNA] (PMID 19293636, 22225513)
- 2-(4-morpholinyl)-8-phenyl-4H-1-benzopyran-4-one inhibits the reaction [Lipopolysaccharides results in increased expression of CCL5 mRNA] (PMID 22225513)
- 2-(4-morpholinyl)-8-phenyl-4H-1-benzopyran-4-one inhibits the reaction [Lipopolysaccharides results in increased expression of CCL9 mRNA] (PMID 22225513)
- 2-(4-morpholinyl)-8-phenyl-4H-1-benzopyran-4-one inhibits the reaction [SMARCA4A protein inhibits the reaction [Glucose results in increased expression of CCN2 mRNA]] (PMID 33270355)
- 2-(4-morpholinyl)-8-phenyl-4H-1-benzopyran-4-one inhibits the reaction [Vanadates results in increased expression of CCNA2 protein] (PMID 14971663)
- 2-(4-morpholinyl)-8-phenyl-4H-1-benzopyran-4-one inhibits the reaction [Vanadates results in increased expression of CCNE1 protein] (PMID 14971663)
- 2-(4-morpholinyl)-8-phenyl-4H-1-benzopyran-4-one inhibits the reaction [Toluene 2,4-Diisocyanate affects the localization of CDH1 protein] (PMID 26089345)
- 2-(4-morpholinyl)-8-phenyl-4H-1-benzopyran-4-one promotes the reaction [Dexamethasone results in decreased expression of and affects the localization of CDKN1A protein] (PMID 28940008)
- 2-(4-morpholinyl)-8-phenyl-4H-1-benzopyran-4-one promotes the reaction [Dexamethasone results in decreased stability of CDKN1A protein] (PMID 28940008)
- 2-(4-morpholinyl)-8-phenyl-4H-1-benzopyran-4-one inhibits the reaction [Lipopolysaccharides results in increased phosphorylation of CHUK protein] (PMID 18789402)
- 2-(4-morpholinyl)-8-phenyl-4H-1-benzopyran-4-one inhibits the reaction [IL6 protein results in decreased expression of CLDN5 protein] (PMID 26025059)
- 2-(4-morpholinyl)-8-phenyl-4H-1-benzopyran-4-one inhibits the reaction [TNF protein results in decreased expression of CLDN5 protein] (PMID 26025059)
- 2-(4-morpholinyl)-8-phenyl-4H-1-benzopyran-4-one inhibits the reaction [[Silicon Dioxide results in increased abundance of Silicon] which results in increased expression of COL1A1 mRNA] (PMID 39353502)
- 2-(4-morpholinyl)-8-phenyl-4H-1-benzopyran-4-one inhibits the reaction [[Silicon Dioxide results in increased abundance of Silicon] which results in increased expression of COL1A1 protein] (PMID 39353502)
- 2-(4-morpholinyl)-8-phenyl-4H-1-benzopyran-4-one inhibits the reaction [SMARCA4A protein inhibits the reaction [Glucose results in increased expression of COL4A1 mRNA]] (PMID 33270355)
- 2-(4-morpholinyl)-8-phenyl-4H-1-benzopyran-4-one inhibits the reaction [CSF1 protein results in increased phosphorylation of RPS6 protein] (PMID 14502240)
- 2-(4-morpholinyl)-8-phenyl-4H-1-benzopyran-4-one inhibits the reaction [PTPN11 protein mutant form results in increased susceptibility to CSF2 protein] (PMID 22315502)
- 2-(4-morpholinyl)-8-phenyl-4H-1-benzopyran-4-one inhibits the reaction [cobaltous chloride results in increased expression of CTF1 protein] (PMID 16507596)
- 2-(4-morpholinyl)-8-phenyl-4H-1-benzopyran-4-one inhibits the reaction [Vitamin K 3 results in increased expression of CTF1 protein] (PMID 16507596)
- 2-(4-morpholinyl)-8-phenyl-4H-1-benzopyran-4-one inhibits the reaction [Resveratrol results in increased stability of CTNNB1 protein] (PMID 20542495)
- 2-(4-morpholinyl)-8-phenyl-4H-1-benzopyran-4-one inhibits the reaction [Temozolomide results in decreased phosphorylation of CTNNB1 protein] (PMID 31758290)
- 2-(4-morpholinyl)-8-phenyl-4H-1-benzopyran-4-one inhibits the reaction [Toluene 2,4-Diisocyanate results in decreased expression of and affects the localization of CTNNB1 protein] (PMID 26089345)
- 2-(4-morpholinyl)-8-phenyl-4H-1-benzopyran-4-one inhibits the reaction [Toluene 2,4-Diisocyanate results in increased phosphorylation of CTNNB1 protein] (PMID 26089345)
- 2-(4-morpholinyl)-8-phenyl-4H-1-benzopyran-4-one promotes the reaction [sodium arsenite results in decreased expression of CTNNB1 protein] (PMID 23143138)
